MNXR207106: reaction in the MetaNetX namespace

Reaction: But-2-Enoyl-ACP (MNXM1563630) + H2O (WATER) = (R)-3-Hydroxybutanoyl-ACP (MNXM1563631)
Not balanced or not checked.
Compounds:
- But-2-Enoyl-ACP (MNXM1563630; vmhM:HC01255), C4H5OS*, charge 0, SMILES [*]SC(=O)/C=C/C
- H2O (WATER; mnx:WATER), H2O, charge 0, SMILES [H]O[H]
- (R)-3-Hydroxybutanoyl-ACP (MNXM1563631; vmhM:HC01321), C4H7O2S*, charge 0, SMILES [*]SC(=O)C[C@@H](C)O

The same reaction in each source database:
- VMH r0681: (R)-3-Hydroxybutanoyl-ACP => Water + But-2-Enoyl-ACP
